Organism: Staphylococcus epidermidis ATCC 12228
Source: RegPrecise 3
Regulator type: RNA regulatory element
Size: 1 genes in 1 operons
Method: comparative genomics reconstruction; positions are relative to the first gene's start codon

Regulated operons:
Operon glyS
  Element: AAAGCGAGTGTTTAC... at -165 (score 13.1)
  glyS (SE1252): Glycyl-tRNA synthetase (EC 6.1.1.14)

Regulon: T-box(Gly) regulon
Biological process: Amino acid metabolism
Effector: Gly-tRNA
Regulator family: RF00230
Regulog: T-box(Gly) - Staphylococcaceae
